Organism: Homo sapiens

Complexes listed under this subunit:
- [this subunit] x2 [PDB; PDB:1q7s]

Subunit: PTRH2